Smarca4 (MGI:MGI:88192)
Organism: Mus musculus
Type: Gene Ontology causal activity model

Annotated activities:
- Smarca4 has ATP hydrolysis activity [author statement supported by traceable reference: PMID 11163203]
- Smarca4 has RNA polymerase II cis-regulatory region sequence-specific DNA binding [direct assay: PMID 23319608]
- Smarca4 has RNA polymerase II transcription regulatory region sequence-specific DNA binding [direct assay: PMID 20176728]
- Smarca4 has chromatin binding; input Srebf1 [direct assay: PMID 17074803]
- Smarca4 has chromatin binding [direct assay: PMID 16287714]
- Smarca4 has chromatin binding; input Adamts1 [direct assay: PMID 18267097]
- Smarca4 has chromatin binding; input Mt1 [direct assay: PMID 16322236]
- Smarca4 acts causally upstream of or within cell morphogenesis [mutant phenotype: PMID 16287714]
- Smarca4 acts causally upstream of or within chromatin remodeling [mutant phenotype: PMID 16287714]
- Smarca4 acts causally upstream of or within keratinocyte differentiation (occurs in epidermis; results in acquisition of features of keratinocyte) [mutant phenotype: PMID 16192310]
- Smarca4 acts causally upstream of or within positive regulation of transcription by RNA polymerase II (input Tagln) [genetic interaction: PMID 19342595]
- Smarca4 acts causally upstream of or within pharyngeal arch artery morphogenesis [mutant phenotype: PMID 23319608]
- Smarca4 acts causally upstream of or within glial cell fate determination (occurs in cerebral cortex; results in determination of glioblast) [mutant phenotype: PMID 16330018]
- Smarca4 acts causally upstream of or within stem cell population maintenance (acts on population of trophoblast cell) [mutant phenotype: PMID 20176728]
- Smarca4 acts causally upstream of or within negative regulation of apoptotic process [mutant phenotype: PMID 23319608]
- Smarca4 acts causally upstream of or within outflow tract morphogenesis [mutant phenotype: PMID 23319608]
- Smarca4 acts causally upstream of or within positive regulation of transcription by RNA polymerase II (input Hbb-b1) [mutant phenotype: PMID 16287714]
- Smarca4 acts causally upstream of or within positive regulation of transcription by RNA polymerase II (input Cnn1) [genetic interaction: PMID 19342595]
- Smarca4 acts causally upstream of or within extracellular matrix organization (occurs in primitive ventricle cardiac jelly) [mutant phenotype: PMID 18267097]
- Smarca4 acts causally upstream of or within regulation of cell migration [mutant phenotype: PMID 23319608]
- Smarca4 acts causally upstream of or within obsolete histone H3 acetylation [mutant phenotype: PMID 16287714]
- Smarca4 acts causally upstream of or within heart trabecula formation [genetic interaction: PMID 18267097]
- Smarca4 acts causally upstream of or within vasculogenesis (occurs in extraembryonic vascular system) [mutant phenotype: PMID 18267097]
- Smarca4 acts causally upstream of or within epidermis morphogenesis [mutant phenotype: PMID 16192310]
- Smarca4 acts causally upstream of or within positive regulation of cell population proliferation [mutant phenotype: PMID 23319608]
- Smarca4 acts causally upstream of or within DNA methylation-dependent constitutive heterochromatin formation (input Mt1) [direct assay: PMID 16322236]
- Smarca4 acts causally upstream of or within coronary vasculature development [mutant phenotype: PMID 25807483]
- Smarca4 acts causally upstream of or within blastocyst hatching [mutant phenotype: PMID 11163203]
- Smarca4 acts causally upstream of or within negative regulation of transcription by RNA polymerase II [mutant phenotype: PMID 23319608]
- Smarca4 acts causally upstream of or within blood vessel development [mutant phenotype: PMID 23319608]
- Smarca4 acts causally upstream of or within hindbrain development (results in development of cerebellar cortex) [mutant phenotype: PMID 16330018]
- Smarca4 acts causally upstream of or within positive regulation of transcription by RNA polymerase II (input Hbb-b2) [mutant phenotype: PMID 16287714]
- Smarca4 acts causally upstream of or within forebrain development (results in development of cerebral cortex) [mutant phenotype: PMID 16330018]
- Smarca4 acts causally upstream of or within positive regulation of transcription by RNA polymerase II (input Myh11) [genetic interaction: PMID 19342595]
- Smarca4 acts causally upstream of or within embryonic organ morphogenesis [mutant phenotype: PMID 16287714]
- Smarca4 acts causally upstream of or within in utero embryonic development [mutant phenotype: PMID 16287714]
- Smarca4 acts causally upstream of or within aorta development [mutant phenotype: PMID 25807483]
- Smarca4 acts causally upstream of or within heart development (results in development of primitive ventricle cardiac jelly) [mutant phenotype: PMID 18267097]
- Smarca4 acts causally upstream of or within positive regulation of cell differentiation [mutant phenotype: PMID 23319608]
- Smarca4 acts causally upstream of or within liver development (results in development of liver) [mutant phenotype: PMID 16287714]
- Smarca4 acts causally upstream of or within lens fiber cell development [mutant phenotype: PMID 21118511]
- Smarca4 acts causally upstream of or within nucleosome assembly [author statement supported by traceable reference: PMID 11163203]
- Smarca4 acts causally upstream of or within positive regulation of DNA binding [genetic interaction: PMID 19342595]
- Smarca4 acts causally upstream of or within negative regulation of transcription by RNA polymerase II (input Mt1) [direct assay: PMID 16322236]
- Smarca4 acts causally upstream of or within embryonic hindlimb morphogenesis (results in morphogenesis of footplate apical ectodermal ridge) [mutant phenotype: PMID 16192310]
- Smarca4 acts causally upstream of or within ventricular septum development [mutant phenotype: PMID 25807483]
- Smarca4 acts causally upstream of or within positive regulation of transcription by RNA polymerase II (input Mylk) [genetic interaction: PMID 19342595]
- Smarca4 acts causally upstream of or within positive regulation of transcription by RNA polymerase II [mutant phenotype: PMID 23319608]
- Smarca4 acts causally upstream of or within definitive erythrocyte differentiation (results in acquisition of features of primitive red blood cell) [mutant phenotype: PMID 16287714]
- Smarca4 acts causally upstream of or within blastocyst growth [mutant phenotype: PMID 11163203]
- Smarca4 acts causally upstream of or within neurogenesis [direct assay: PMID 22513373]
- Smarca4 acts causally upstream of or within aortic smooth muscle cell differentiation (occurs in aorta smooth muscle; results in acquisition of features of smooth muscle cell) [mutant phenotype: PMID 19342595]
- Smarca4 has protein binding; input Smarcc1; occurs in embryo [physical interaction: PMID 16287714]
- Smarca4 has protein binding; input Srebf1 [physical interaction: PMID 17074803]
- Smarca4 has protein binding; input Cbx5 [physical interaction: PMID 8978696]
- Smarca4 has protein binding; input Six1 [physical interaction: PMID 22513373]
- Smarca4 has protein binding; input Smarcb1; occurs in embryo [physical interaction: PMID 16287714]
- Smarca4 has protein binding; input Mbd3 [physical interaction: PMID 16322236]
- Smarca4 has protein binding; input Myocd [physical interaction: PMID 19342595]
- Smarca4 has protein binding; input Smarce1; occurs in embryo [physical interaction: PMID 16287714]
- Smarca4 has protein binding; input Ikzf1 [physical interaction: PMID 21245044]
- Smarca4 has protein binding; input Uty [physical interaction: PMID 23028370]
- Smarca4 has protein binding; input Brwd1 [physical interaction: PMID 12889071]
- Smarca4 has protein binding; input Actl6b [physical interaction: PMID 12368262]
- Smarca4 has protein binding; input Dnmt3a [physical interaction: PMID 16322236]
- Smarca4 has protein binding; input Eya1 [physical interaction: PMID 22513373]
- Smarca4 has protein binding; input Arid1a; occurs in embryo [physical interaction: PMID 16287714]
- Smarca4 has protein binding; input Srf [physical interaction: PMID 19342595]
- Smarca4 has protein binding; input Chd7 [physical interaction: PMID 23319608]
- Smarca4 has protein binding; input Chfr [physical interaction: PMID 22285184]
- Smarca4 has transcription factor binding; input Ikzf1 [physical interaction: PMID 15767674]
Other statements:
- Smarca4 (located in euchromatin) [direct assay: PMID 10318760]
- Smarca4 (located in heterochromatin) [direct assay: PMID 16322236]
- Smarca4 (located in not nucleolus) [direct assay: PMID 10318760]
- Smarca4 (located in nucleus (part of heart)) [direct assay: PMID 18267097]
- Smarca4 (located in nucleus (part of limb; part of keratinocyte)) [direct assay: PMID 16192310]
- Smarca4 (located in nucleus (part of osteoblast)) [direct assay: PMID 15565649]
- Smarca4 (located in nucleus (part of spermatocyte)) [direct assay: PMID 16787967]
- Smarca4 (located in nucleus (part of surface ectodermal cell; part of limb)) [direct assay: PMID 16192310]
- Smarca4 (located in nucleus (part of surface ectodermal cell; part of surface ectoderm)) [direct assay: PMID 16192310]
- Smarca4 (located in nucleus) [direct assay: PMID 16880268]
- Smarca4 (located in perichromatin fibrils) [direct assay: PMID 10318760]
- Smarca4 (part of SWI/SNF complex (part of embryo)) [direct assay: PMID 16287714]
- Smarca4 (part of SWI/SNF complex) [author statement supported by traceable reference: PMID 11163203]
- Smarca4 (part of SWI/SNF superfamily-type complex (part of head)) [direct assay: PMID 24335282]
- Smarca4 (part of SWI/SNF superfamily-type complex (part of heart)) [direct assay: PMID 24335282]
- Smarca4 (part of SWI/SNF superfamily-type complex (part of trunk)) [direct assay: PMID 24335282]
- Smarca4 (part of SWI/SNF superfamily-type complex) [direct assay: PMID 12368262]
- Smarca4 (part of nBAF complex) [direct assay: PMID 23785148]
- Smarca4 (part of npBAF complex) [direct assay: PMID 23785148]